Star (steroidogenic acute regulatory protein)
Mus musculus, PhosphoSitePlus regulatory sites

Protein type: Carrier; Lipid-binding; Mitochondrial
UniProt: P51557

Modified sites with a known effect (2):
- S194 phosphorylation: RCTKRRGsTCVLAGM | domain START | function: activity, induced; molecular association, regulation | process: signaling pathway regulation | protein binding: 14-3-3 gamma (induced) | PMID 22427666; 22681886; 24850413
- S232 phosphorylation: VLHPLAGsPSKTKLT | domain START | function: activity, induced; intracellular localization; enzymatic activity, induced | note: retention of StAR at OMM, mitochondrial association, regulation of cholesterol transport; promotes progesterone production | PMID 19007846; 24945345
